Pathway figure: VEGFR activation by the VEGF family of growth factors and resulting downstream signaling pathways to angiogenesis and lymphangiogenesis
Paper: Increase in Vascular Endothelial Growth Factor (VEGF) Expression and the Pathogenesis of iMCD-TAFRO. Gordan Srkalovic, et al. Biomedicines. 2024 Jun;12(6). PMC11201201, F2
Automatic matches of the figure's words to Homo sapiens gene names (unchecked): PIGF, VEGFA, VEGFB, VEGFC, MTOR

Caption: VEGFR activation by the VEGF family of growth factors and resulting downstream signaling pathways to angiogenesis and lymphangiogenesis. Family of glycoproteins including placental growth factors (PIGF) and VEGF-A, -B, -C, and -D bind to extracellular immunoglobulin (Ig) loops of VEGFR-1, -2, and-3. VEGFR-1 and -2 are mostly expressed on endothelial cells (ECs) and some cancer cells. This binding activates downstream signaling pathways, including RAS-RAF-MEK-ERK, as well as PI3K-AKT-mTOR and NCK-MAPK 2/3. Reproduced with permission from Wang, L., Liu, W-Q., Broussy, S. Han, B. and Fang H. Recent advances of anti-angiogenic inhibitors targeting VEGF/VEGFR axis. Front Pharmacol, 2024, 14, 1307860, doi: 10.3389/fphar.2023.1307860 [46]
